formate:[oxidized hydrogenase] oxidoreductase
KEGG reaction R09481

[Equation]
Formate + Oxidized hydrogenase <=> CO2 + Reduced hydrogenase

[Compounds]
  CO2 (C00011, CO2)
  Formate (C00058, CH2O2)
  Oxidized hydrogenase (C22335)
  Reduced hydrogenase (C22336)

[Substrate-product pairs]
  CO2 / Formate (RC02796)

[Enzymes]
  1.17.99.8 limonene dehydrogenase (EC 1.17.98.4)

[Cross-references]
  RHEA: 27293
